Organism: Escherichia coli K-12 MG1655
Source: ECMDB

Reactions of these enzymes among the pathway's metabolites
1. Deoxyinosine + Ammonium <= Water + Hydrogen Ion + Deoxyadenosine; enzyme: Adenosine deaminase (add)
2. Deoxyadenosine + Phosphate => Adenine + Deoxyribose 1-phosphate; enzyme: Purine nucleoside phosphorylase deoD-type (deoD)
3. Deoxyinosine + Phosphate <=> Hypoxanthine + Deoxyribose 1-phosphate; enzyme: Purine nucleoside phosphorylase deoD-type (deoD)
4. Deoxyguanosine + Phosphate <=> Guanine + Deoxyribose 1-phosphate; enzyme: Purine nucleoside phosphorylase deoD-type (deoD)

Proteins
Adenosine deaminase (add, b1623, P22333); Deoxyribose-phosphate aldolase (deoC, b4381, P0A6L0); Phosphopentomutase (deoB, b4383, P0A6K6); Purine nucleoside phosphorylase deoD-type (deoD, b4384, P0ABP8)

Metabolites
Acetaldehyde; Adenine; Ammonium; D-Glyceraldehyde 3-phosphate; Deoxyadenosine; Deoxyguanosine; Deoxyinosine; Deoxyribose 1-phosphate; Guanine; Hydrogen ion; Hypoxanthine; Magnesium; Phosphate; Water

Pathway: purine deoxyribonucleosides degradation (PW002077)